Cytochrome-bd-ox (cpd18075) in ModelSEED biochemistry

formula C42H42FeN8O8R4S2, charge 0

Formed in:
- 0.5 O2 [inside] + 4 H+ [inside] + Cytochrome-bd-red [inside] <=> H2O [inside] + 2 H+ [outside] + Cytochrome-bd-ox [inside] (rxn14419)
Consumed in:
- Ubiquinol-8 [inside] + Cytochrome-bd-ox [inside] <=> 2 H+ [outside] + Ubiquinone-8 [inside] + Cytochrome-bd-red [inside] (rxn14418)
- Menaquinol 8 [inside] + Cytochrome-bd-ox [inside] <=> 2 H+ [outside] + Menaquinone 8 [inside] + Cytochrome-bd-red [inside] (rxn14420)